RHEA:14457: 3-propylmalate synthase

Enzyme classification: EC 2.3.3.12, 3-propylmalate synthase
Equation: pentanoyl-CoA + glyoxylate + H2O = 3-propylmalate + CoA + H(+)
Left side:
- pentanoyl-CoA [pentanoyl-CoA(4−)]: CHEBI:57389; formula C26H40N7O17P3S, charge -4; SMILES CCCCC(=O)SCCNC(=O)CCNC(=O)[C@H](O)C(C)(C)COP(=O)([O-])OP(=O)([O-])OC[C@H]1O[C@@H](n2cnc3c(N)ncnc32)[C@H](O)[C@@H]1OP(=O)([O-])[O-]
- glyoxylate: CHEBI:36655; formula C2HO3, charge -1; SMILES O=CC(=O)[O-]
- H2O [water]: CHEBI:15377; formula H2O, charge 0; SMILES O
Right side:
- 3-propylmalate [3-propylmalate(2−)]: CHEBI:15594; formula C7H10O5, charge -2; SMILES CCCC(C(=O)[O-])C(O)C(=O)[O-]
- CoA [coenzyme A(4−)]: CHEBI:57287; formula C21H32N7O16P3S, charge -4; SMILES CC(C)(COP(=O)([O-])OP(=O)([O-])OC[C@H]1O[C@@H](n2cnc3c(N)ncnc32)[C@H](O)[C@@H]1OP(=O)([O-])[O-])[C@@H](O)C(=O)NCCC(=O)NCCS
- H(+) [hydron]: CHEBI:15378; formula H, charge 1; SMILES [H+]
Reaction SMILES (left to right): CCCCC(=O)SCCNC(=O)CCNC(=O)[C@H](O)C(C)(C)COP(=O)([O-])OP(=O)([O-])OC[C@H]1O[C@@H](N2C=NC3=C2N=CN=C3N)[C@H](O)[C@@H]1OP(=O)([O-])[O-].[H]C(=O)C(=O)[O-].[H]O[H]>>CCCC(C(=O)[O-])C(O)C(=O)[O-].CC(C)(COP(=O)([O-])OP(=O)([O-])OC[C@H]1O[C@@H](N2C=NC3=C2N=CN=C3N)[C@H](O)[C@@H]1OP(=O)([O-])[O-])[C@@H](O)C(=O)NCCC(=O)NCCS.[H+]
Status: approved, chemically balanced.
Gene Ontology function: GO:0050442 3-propylmalate synthase activity
Cross-references: MetaCyc 3-PROPYLMALATE-SYNTHASE-RXN; KEGG R03040

Literature: PMID:14085361
